Organism: Neisseria lactamica

Sub-pathway: L-arginine from L-ornithine and carbamoyl phosphate
Step 1 of 3: Ornithine carbamoyltransferase, gene argF, UniProt Q01324, EC 2.1.3.3
  carbamoyl phosphate + L-ornithine = L-citrulline + phosphate + H(+) [RHEA:19513]
  Location: Cytoplasm
  Function: Reversibly catalyzes the transfer of the carbamoyl group from carbamoyl phosphate (CP) to the N(epsilon) atom of ornithine (ORN) to produce L-citrulline.

Pathway: L-arginine biosynthesis (amino-acid biosynthesis) in Neisseria lactamica.
